Pathway: pentose and glucuronate interconversion
Organism: Agrobacterium fabrum (strain C58 / ATCC 33970) (Agrobacterium tumefaciens (strain C58))

Class: Carbohydrate metabolism

Member: Mannonate dehydratase 1, gene uxuA1 (Atu3257), UniProt Q8UAW0, EC 4.2.1.8
  D-mannonate = 2-dehydro-3-deoxy-D-gluconate + H2O [RHEA:20097]
  Cofactors: Fe(2+), Mn(2+)
  Function: Catalyzes the dehydration of D-mannonate.
Member: Mannonate dehydratase 2, gene uxuA2 (Atu3529), UniProt Q8UA46, EC 4.2.1.8
  D-mannonate = 2-dehydro-3-deoxy-D-gluconate + H2O [RHEA:20097]
  Cofactors: Fe(2+), Mn(2+)
  Function: Catalyzes the dehydration of D-mannonate.
